lrsam1 (ZFIN:ZDB-GENE-060526-97)
GO-CAM causal activity model. Organism: Danio rerio.

Annotated activities:
- lrsam1 acts causally upstream of or within hematopoietic stem cell differentiation [mutant phenotype: PMID 27797851]
- lrsam1 acts causally upstream of or within neuron development [mutant phenotype: PMID 22012984]